# SRC-1 complex

Organism: Homo sapiens
Source: CORUM
Purification: anti bait coimmunoprecipitation; molecular sieving; ion exchange chromatography
Reference: PMID 11971985

Subunits (4):
- NCOA1 (nuclear receptor coactivator 1): Nuclear receptor coactivator 1
- CREBBP (CREB binding lysine acetyltransferase): CREB-binding protein
- NCOA2 (nuclear receptor coactivator 2): Nuclear receptor coactivator 2
- RO60 (Ro60, Y RNA binding protein): RNA-binding protein RO60

Functions: nucleus; canonical NF-kappaB signal transduction; signaling
